Caption: Biosynthetic pathways of important nucleotide and lipid-linked sugar donors involved in the synthesis of PIMs, lipomannan and Man-LAM. Most of the sugars utilized by mycobacteria are derived from glycolytic intermediates or glucose as the major carbon source. The experimentally characterized enzymes have been indicated in bold. Apart from the glycolytic pathway, GDP-Manp, C50-P-Manp, C50-P-Araf and PI are also derived from exogenous sources, which have not been shown here to retain simplicity.
Paper: Lipoarabinomannan and related glycoconjugates: structure, biogenesis and role in Mycobacterium tuberculosis physiology and host–pathogen interaction. Arun K Mishra, et al. FEMS Microbiol Rev. 2011 Nov;35(6):1126-1157. PMC3229680, F3
Pathway figure: Biosynthetic pathways of important nucleotide and lipid-linked sugar donors involved in the synthesis of PIMs, lipomannan and Man-LAM
